Pathway figure: The allele-specific cancer risk of rs6983267
Paper: MYC Association with Cancer Risk and a New Model of MYC-Mediated Repression. Michael D. Cole. Cold Spring Harb Perspect Med. 2014 Jul;4(7):a014316. PMC4066640, F3
Possible Homo sapiens genes, matched automatically to the figure's text: WNT3, WNT5A, WNT10B, WNT16, WNT1, MYC, WNT6, WNT8B, WNT9B, WNT2, WNT10A, WNT9A, WNT7A, CTNNB1, WNT5B, WNT3A, WNT4, WNT8A, WNT11, WNT2B, WNT7B

Caption: Model for the allele-specific cancer risk of rs6983267. The rs6983267 enhancer region forms a large chromatin loop (335 kb), which brings it into proximity with the MYC promoter. The cancer risk allele (G, right) is a higher-affinity binding site for the TCF-4/β-catenin transcription factor complex in the WNT signaling pathway, which is highly active in colon cancer cells owing to loss of the APC tumor suppressor. Higher-affinity TCF-4/β-catenin binding promotes higher levels of MYC mRNA to increase cancer risk.
